NUP43: innate immunity interactions
Curated in InnateDB. Organism: Homo sapiens.

ISG15 interacts with NUP43 (physical association). affinity chromatography technology, PMID 16009940; unspecified method, epithelial cell, cervical cancer cell line, PMID 16009940